UMP biosynthesis I (MetaCyc pathway; reactions matched in BKMS-react)

1. 2 ATP + L-glutamine + hydrogencarbonate + H2O = 2 ADP + phosphate + L-glutamate + carbamoyl phosphate
   enzyme: carbamoyl-phosphate synthase (ammonia) (EC 6.3.4.16) [Homo sapiens CPS1, CAD; Mus musculus Cps1, Cad; Saccharomyces cerevisiae S288C CPA2, URA2; Escherichia coli K-12 carB; Arabidopsis thaliana CARB; Bacillus subtilis subsp. subtilis str. 168 pyrAB, carB]; carbamoyl-phosphate synthase (glutamine-hydrolysing) (EC 6.3.5.5) [Homo sapiens CAD; Mus musculus Cad; Saccharomyces cerevisiae S288C CPA1, CPA2, URA2; Escherichia coli K-12 carA, carB; Arabidopsis thaliana CARA, CARB; Bacillus subtilis subsp. subtilis str. 168 pyrAA, pyrAB, carA, carB]
   note: multi-step reaction (see R00256+R10948+R10949+R01395); natural substrates, multi-step reaction
   ids: KEGG R00575; MetaCyc CARBPSYN-RXN; SABIO-RK 203; BRENDA BR152
2. (S)-dihydroorotate + H2O = N-carbamoyl-L-aspartate
   enzyme: dihydroorotase (EC 3.5.2.3) [Homo sapiens CAD; Mus musculus Cad; Saccharomyces cerevisiae S288C URA4; Escherichia coli K-12 pyrC; Arabidopsis thaliana PYR4; Bacillus subtilis subsp. subtilis str. 168 pyrC]
   note: natural substrates
   ids: KEGG R01993; MetaCyc DIHYDROOROT-RXN; SABIO-RK 399; BRENDA BR26106
3. electron-transfer quinone + (S)-dihydroorotate = electron-transfer quinol + orotate
   enzyme: dihydroorotate dehydrogenase (quinone) (EC 1.3.5.2) [Homo sapiens DHODH; Mus musculus Dhodh; Escherichia coli K-12 pyrD; Arabidopsis thaliana PYRD]
   note: natural substrates
   ids: MetaCyc DIHYDROOROTATE-DEHYDROGENASE-RXN
4. orotidine 5'-phosphate = UMP + CO2
   enzyme: orotidine-5'-phosphate decarboxylase (EC 4.1.1.23) [Homo sapiens UMPS; Mus musculus Umps; Saccharomyces cerevisiae S288C URA3; Escherichia coli K-12 pyrF; Arabidopsis thaliana PYRE-F; Bacillus subtilis subsp. subtilis str. 168 pyrF]
   note: natural substrates
   ids: KEGG R00965; MetaCyc OROTPDECARB-RXN; SABIO-RK 463; BRENDA BR284
5. orotidine 5'-phosphate + diphosphate = orotate + 5-phospho-alpha-D-ribose 1-diphosphate
   enzyme: orotate phosphoribosyltransferase (EC 2.4.2.10) [Homo sapiens UMPS; Mus musculus Umps; Saccharomyces cerevisiae S288C URA5, URA10; Escherichia coli K-12 pyrE; Arabidopsis thaliana PYRE-F; Bacillus subtilis subsp. subtilis str. 168 pyrE]
   note: natural substrates
   ids: KEGG R01870; MetaCyc OROPRIBTRANS-RXN; SABIO-RK 401; BRENDA BR44268
6. carbamoyl phosphate + L-aspartate = phosphate + N-carbamoyl-L-aspartate
   enzyme: aspartate carbamoyltransferase (EC 2.1.3.2) [Homo sapiens CAD; Mus musculus Cad; Saccharomyces cerevisiae S288C URA2; Escherichia coli K-12 pyrB; Arabidopsis thaliana PYRB; Bacillus subtilis subsp. subtilis str. 168 pyrB]
   note: natural substrates
   ids: KEGG R01397; MetaCyc ASPCARBTRANS-RXN; SABIO-RK 398; BRENDA BR43949
Gene names in square brackets are Swiss-Prot proteins with that EC number.